(4R)-limonene degradation in Homo sapiens (Human)

Class: Terpene metabolism

Member: Cytochrome P450 2C19, gene CYP2C19, UniProt P33261, EC 1.14.14.1, 1.14.14.53, 1.14.14.51, 1.14.14.52, 1.14.14.75
  an organic molecule + reduced [NADPH--hemoprotein reductase] + O2 => an alcohol + oxidized [NADPH--hemoprotein reductase] + H2O + H(+) [RHEA:17149] PMID:18577768
  (5Z,8Z,11Z)-eicosatrienoate + reduced [NADPH--hemoprotein reductase] + O2 => 19-hydroxy-(5Z,8Z,11Z)-eicosatrienoate + oxidized [NADPH--hemoprotein reductase] + H2O + H(+) [RHEA:50076] PMID:18577768
  (5Z,8Z,11Z,14Z)-eicosatetraenoate + reduced [NADPH--hemoprotein reductase] + O2 => 19-hydroxy-(5Z,8Z,11Z,14Z)-eicosatetraenoate + oxidized [NADPH--hemoprotein reductase] + H2O + H(+) [RHEA:39759] PMID:10411572, PMID:18577768
  (5Z,8Z,11Z,14Z,17Z)-eicosapentaenoate + reduced [NADPH--hemoprotein reductase] + O2 => 19-hydroxy-(5Z,8Z,11Z,14Z,17Z)-eicosapentaenoate + oxidized [NADPH--hemoprotein reductase] + H2O + H(+) [RHEA:39787] PMID:18577768
  (4Z,7Z,10Z,13Z,16Z,19Z)-docosahexaenoate + reduced [NADPH--hemoprotein reductase] + O2 => 21-hydroxy-(4Z,7Z,10Z,13Z,16Z,19Z)-docosahexaenoate + oxidized [NADPH--hemoprotein reductase] + H2O + H(+) [RHEA:50088] PMID:18577768
  (5Z,8Z,11Z,14Z)-eicosatetraenoate + reduced [NADPH--hemoprotein reductase] + O2 => (8R,9S)-epoxy-(5Z,11Z,14Z)-eicosatrienoate + oxidized [NADPH--hemoprotein reductase] + H2O + H(+) [RHEA:49884] PMID:20972997
  (5Z,8Z,11Z,14Z)-eicosatetraenoate + reduced [NADPH--hemoprotein reductase] + O2 => (11R,12S)-epoxy-(5Z,8Z,14Z)-eicosatrienoate + oxidized [NADPH--hemoprotein reductase] + H2O + H(+) [RHEA:49880] PMID:20972997
  (5Z,8Z,11Z,14Z)-eicosatetraenoate + reduced [NADPH--hemoprotein reductase] + O2 => (11S,12R)-epoxy-(5Z,8Z,14Z)-eicosatrienoate + oxidized [NADPH--hemoprotein reductase] + H2O + H(+) [RHEA:49876] PMID:20972997
  (5Z,8Z,11Z,14Z)-eicosatetraenoate + reduced [NADPH--hemoprotein reductase] + O2 => (14R,15S)-epoxy-(5Z,8Z,11Z)-eicosatrienoate + oxidized [NADPH--hemoprotein reductase] + H2O + H(+) [RHEA:49860] PMID:19965576, PMID:20972997
  (5Z,8Z,11Z,14Z,17Z)-eicosapentaenoate + reduced [NADPH--hemoprotein reductase] + O2 => (17R,18S)-epoxy-(5Z,8Z,11Z,14Z)-eicosatetraenoate + oxidized [NADPH--hemoprotein reductase] + H2O + H(+) [RHEA:39779] PMID:19965576
  (4Z,7Z,10Z,13Z,16Z,19Z)-docosahexaenoate + reduced [NADPH--hemoprotein reductase] + O2 => (19R,20S)-epoxy-(4Z,7Z,10Z,13Z,16Z)-docosapentaenoate + oxidized [NADPH--hemoprotein reductase] + H2O + H(+) [RHEA:52120] PMID:19965576
  (4Z,7Z,10Z,13Z,16Z,19Z)-docosahexaenoate + reduced [NADPH--hemoprotein reductase] + O2 => (19S,20R)-epoxy-(4Z,7Z,10Z,13Z,16Z)-docosapentaenoate + oxidized [NADPH--hemoprotein reductase] + H2O + H(+) [RHEA:52124] PMID:19965576
  (4R)-limonene + reduced [NADPH--hemoprotein reductase] + O2 = (1R,5S)-carveol + oxidized [NADPH--hemoprotein reductase] + H2O + H(+) [RHEA:18957] PMID:11950794
  (4S)-limonene + reduced [NADPH--hemoprotein reductase] + O2 = (1S,5R)-carveol + oxidized [NADPH--hemoprotein reductase] + H2O + H(+) [RHEA:17945] PMID:11950794
  (4S)-limonene + reduced [NADPH--hemoprotein reductase] + O2 = (4S)-perillyl alcohol + oxidized [NADPH--hemoprotein reductase] + H2O + H(+) [RHEA:23432] PMID:11950794
  fenbendazole + reduced [NADPH--hemoprotein reductase] + O2 = 4'-hydroxyfenbendazole + oxidized [NADPH--hemoprotein reductase] + H2O + H(+) [RHEA:56292] PMID:23959307
  Cofactors: heme
  Location: Endoplasmic reticulum membrane; Peripheral membrane protein. Microsome membrane; Peripheral membrane protein
  Evidence for the pathway: experimental (PMID:11950794)
Member: Cytochrome P450 2C9, gene CYP2C9, UniProt P11712, EC 1.14.14.1, 1.14.14.53, 1.14.14.51, 1.14.14.52
  an organic molecule + reduced [NADPH--hemoprotein reductase] + O2 => an alcohol + oxidized [NADPH--hemoprotein reductase] + H2O + H(+) [RHEA:17149] PMID:12865317, PMID:21576599, PMID:9435160, PMID:9866708
  (5Z,8Z,11Z,14Z)-eicosatetraenoate + reduced [NADPH--hemoprotein reductase] + O2 => (8R,9S)-epoxy-(5Z,11Z,14Z)-eicosatrienoate + oxidized [NADPH--hemoprotein reductase] + H2O + H(+) [RHEA:49884] PMID:7574697
  (5Z,8Z,11Z,14Z)-eicosatetraenoate + reduced [NADPH--hemoprotein reductase] + O2 => (8S,9R)-epoxy-(5Z,11Z,14Z)-eicosatrienoate + oxidized [NADPH--hemoprotein reductase] + H2O + H(+) [RHEA:49928] PMID:7574697
  (5Z,8Z,11Z,14Z)-eicosatetraenoate + reduced [NADPH--hemoprotein reductase] + O2 => (11R,12S)-epoxy-(5Z,8Z,14Z)-eicosatrienoate + oxidized [NADPH--hemoprotein reductase] + H2O + H(+) [RHEA:49880] PMID:7574697
  (5Z,8Z,11Z,14Z)-eicosatetraenoate + reduced [NADPH--hemoprotein reductase] + O2 => (11S,12R)-epoxy-(5Z,8Z,14Z)-eicosatrienoate + oxidized [NADPH--hemoprotein reductase] + H2O + H(+) [RHEA:49876] PMID:7574697
  (5Z,8Z,11Z,14Z)-eicosatetraenoate + reduced [NADPH--hemoprotein reductase] + O2 => (14R,15S)-epoxy-(5Z,8Z,11Z)-eicosatrienoate + oxidized [NADPH--hemoprotein reductase] + H2O + H(+) [RHEA:49860] PMID:19965576, PMID:7574697
  (5Z,8Z,11Z,14Z)-eicosatetraenoate + reduced [NADPH--hemoprotein reductase] + O2 => (14S,15R)-epoxy-(5Z,8Z,11Z)-eicosatrienoate + oxidized [NADPH--hemoprotein reductase] + H2O + H(+) [RHEA:49856] PMID:19965576, PMID:7574697
  (5Z,8Z,11Z,14Z,17Z)-eicosapentaenoate + reduced [NADPH--hemoprotein reductase] + O2 => 8,9-epoxy-(5Z,11Z,14Z,17Z)-eicosatetraenoate + oxidized [NADPH--hemoprotein reductase] + H2O + H(+) [RHEA:52168] PMID:15766564
  (5Z,8Z,11Z,14Z,17Z)-eicosapentaenoate + reduced [NADPH--hemoprotein reductase] + O2 => 11,12-epoxy-(5Z,8Z,14Z,17Z)-eicosatetraenoate + oxidized [NADPH--hemoprotein reductase] + H2O + H(+) [RHEA:52172] PMID:15766564
  (5Z,8Z,11Z,14Z,17Z)-eicosapentaenoate + reduced [NADPH--hemoprotein reductase] + O2 => 14,15-epoxy-(5Z,8Z,11Z,17Z)-eicosatetraenoate + oxidized [NADPH--hemoprotein reductase] + H2O + H(+) [RHEA:52176] PMID:15766564
  (5Z,8Z,11Z,14Z,17Z)-eicosapentaenoate + reduced [NADPH--hemoprotein reductase] + O2 => (17R,18S)-epoxy-(5Z,8Z,11Z,14Z)-eicosatetraenoate + oxidized [NADPH--hemoprotein reductase] + H2O + H(+) [RHEA:39779] PMID:15766564, PMID:19965576
  cholesterol + reduced [NADPH--hemoprotein reductase] + O2 => 25-hydroxycholesterol + oxidized [NADPH--hemoprotein reductase] + H2O + H(+) [RHEA:50256] PMID:21576599
  17beta-estradiol + reduced [NADPH--hemoprotein reductase] + O2 => 2-hydroxy-17beta-estradiol + oxidized [NADPH--hemoprotein reductase] + H2O + H(+) [RHEA:47212] PMID:12865317
  estrone + reduced [NADPH--hemoprotein reductase] + O2 => 2-hydroxyestrone + oxidized [NADPH--hemoprotein reductase] + H2O + H(+) [RHEA:47208] PMID:12865317
  (5Z,8Z,11Z,14Z)-eicosatetraenoate + reduced [NADPH--hemoprotein reductase] + O2 => (11R)-hydroxy-(5Z,8Z,12E,14Z)-eicosatetraenoate + oxidized [NADPH--hemoprotein reductase] + H2O + H(+) [RHEA:52492] PMID:9866708
  (5Z,8Z,11Z,14Z)-eicosatetraenoate + reduced [NADPH--hemoprotein reductase] + O2 => (12R)-hydroxy-(5Z,8Z,10E,14Z)-eicosatetraenoate + oxidized [NADPH--hemoprotein reductase] + H2O + H(+) [RHEA:52300] PMID:9435160, PMID:9866708
  (5Z,8Z,11Z,14Z)-eicosatetraenoate + reduced [NADPH--hemoprotein reductase] + O2 => (15R)-hydroxy-(5Z,8Z,11Z,13E)-eicosatetraenoate + oxidized [NADPH--hemoprotein reductase] + H2O + H(+) [RHEA:52496] PMID:9866708
  (5Z,8Z,11Z,14Z)-eicosatetraenoate + reduced [NADPH--hemoprotein reductase] + O2 => 10-hydroxy-(5Z,8Z,11Z,14Z)-eicosatetraenoate + oxidized [NADPH--hemoprotein reductase] + H2O + H(+) [RHEA:52296] PMID:9866708
  (9Z,12Z)-octadecadienoate + reduced [NADPH--hemoprotein reductase] + O2 => (13R)-hydroxy-(9Z,11E)-octadecadienoate + oxidized [NADPH--hemoprotein reductase] + H2O + H(+) [RHEA:52500] PMID:9866708
  (9Z,12Z)-octadecadienoate + reduced [NADPH--hemoprotein reductase] + O2 => (9R)-hydroxy-(10E,12Z)-octadecadienoate + oxidized [NADPH--hemoprotein reductase] + H2O + H(+) [RHEA:52504] PMID:9866708
  (5Z,8Z,11Z,14Z)-eicosatetraenoate + reduced [NADPH--hemoprotein reductase] + O2 => 19-hydroxy-(5Z,8Z,11Z,14Z)-eicosatetraenoate + oxidized [NADPH--hemoprotein reductase] + H2O + H(+) [RHEA:39759] PMID:9435160, PMID:9866708
  (5Z,8Z,11Z,14Z)-eicosatetraenoate + reduced [NADPH--hemoprotein reductase] + O2 => 13(S)-hydroxy-(5Z,8Z,11Z,14Z)-eicosatetraenoate + oxidized [NADPH--hemoprotein reductase] + H2O + H(+) [RHEA:52508] PMID:9866708
  (5Z,8Z,11Z,14Z)-eicosatetraenoate + reduced [NADPH--hemoprotein reductase] + O2 => 14,15-epoxy-(5Z,8Z,11Z)-eicosatrienoate + oxidized [NADPH--hemoprotein reductase] + H2O + H(+) [RHEA:51472] PMID:9866708
  (5Z,8Z,11Z,14Z)-eicosatetraenoate + reduced [NADPH--hemoprotein reductase] + O2 => 11,12-epoxy-(5Z,8Z,14Z)-eicosatrienoate + oxidized [NADPH--hemoprotein reductase] + H2O + H(+) [RHEA:51480] PMID:9866708
  (5Z,8Z,11Z,14Z)-eicosatetraenoate + reduced [NADPH--hemoprotein reductase] + O2 => 13-hydroxy-(5Z,8Z,11Z,14Z)-eicosatetraenoate + oxidized [NADPH--hemoprotein reductase] + H2O + H(+) [RHEA:52292] PMID:9435160
  (4R)-limonene + reduced [NADPH--hemoprotein reductase] + O2 = (1R,5S)-carveol + oxidized [NADPH--hemoprotein reductase] + H2O + H(+) [RHEA:18957] PMID:11950794
  (4S)-limonene + reduced [NADPH--hemoprotein reductase] + O2 = (1S,5R)-carveol + oxidized [NADPH--hemoprotein reductase] + H2O + H(+) [RHEA:17945] PMID:11950794
  (4S)-limonene + reduced [NADPH--hemoprotein reductase] + O2 = (4S)-perillyl alcohol + oxidized [NADPH--hemoprotein reductase] + H2O + H(+) [RHEA:23432] PMID:11950794
  Cofactors: heme
  Location: Endoplasmic reticulum membrane; Peripheral membrane protein. Microsome membrane; Peripheral membrane protein
  Evidence for the pathway: experimental (PMID:11950794)
